RHEA:26241: elisabethatriene synthase

Enzyme classification: EC 4.2.3.41, elisabethatriene synthase
Equation: geranylgeranyl diphosphate = elisabethatriene + diphosphate
Participants:
- geranylgeranyl diphosphate [geranylgeranyl diphosphate(3−)]: CHEBI:57533; formula C20H33O7P2, charge -3; SMILES CC(C)=CCCC(C)=CCCC(C)=CCCC(C)=CCOP(=O)([O-])OP(=O)([O-])[O-]
- elisabethatriene: CHEBI:52461; formula C20H32, charge 0; SMILES C=C1C=C2[C@H](CC1)[C@@H](C)CC[C@@H]2[C@@H](C)CCC=C(C)C
- diphosphate [diphosphate(3−)]: CHEBI:33019; formula HO7P2, charge -3; SMILES O=P([O-])([O-])OP(=O)([O-])O
Reaction SMILES (left to right): CC(C)=CCCC(C)=CCCC(C)=CCCC(C)=CCOP(=O)([O-])OP(=O)([O-])[O-]>>[H][C@]12CCC(=C)C=C1[C@@]([H])([C@@H](C)CCC=C(C)C)CC[C@@H]2C.O=P([O-])([O-])OP(=O)([O-])O
Status: approved, chemically balanced.
Cross-references: MetaCyc RXN-10630; KEGG R09685

Literature: PMID:16423548, PMID:15019841
